Peptidoglycan recycling in Staphylococcus aureus (strain MW2)

Class: Cell wall biogenesis

Member: PTS system MurNAc-GlcNAc-specific EIIBC component, gene MW0166, UniProt Q7A1Y1, EC 2.7.1.-
  N-acetyl-beta-D-muramate-(1->4)-N-acetyl-D-glucosamine(out) + N(pros)-phospho-L-histidyl-[protein] => 6-phospho-N-acetyl-beta-D-muramate-(1->4)-N-acetyl-D-glucosamine(in) + L-histidyl-[protein] [RHEA:66784]
  Location: Cell membrane; Multi-pass membrane protein
  Evidence for the pathway: by similarity
